triclabendazole sulfoxide
Capra hircus, Comparative Toxicogenomics Database, MeSH C085104

Interactions in context:
- triclabendazole sulfoxide inhibits the reaction [ABCG2 protein results in increased transport of bisbenzimide ethoxide trihydrochloride] (PMID 24389113)

Effects on cell and tissue processes:
- triclabendazole sulfoxide inhibits the reaction [ABCG2 protein affects positive regulation of transport], in Madin Darby Canine Kidney Cells (PMID 24389113)
